# References for The Cytotoxic Major Fimbrial Subunit (MrxA) Family (TC 1.C.80)

Banerjee J., J. Signh, M.C. Joshi, S. Ghosh, and N. Banerjee. (2006). The Cytotoxic Fimbrial Structural Subunit of Xenorhabdus nematophila is a Pore-Forming Toxin. J. of Bacteriol. 188(22): 7957-7962.
Kumari P., Mahapatro GK., Banerjee N. and Sarin NB. (2015). A novel pilin subunit from Xenorhabdus nematophila, an insect pathogen, confers pest resistance in tobacco and tomato. Plant Cell Rep. 34(11):1863-72.
Verger D., E. Bullitt, S.J. Hultgren and G. Waksman. (2007). Crystal structure of the P pilus rod subunit PapA. PLos Pathog. 3(5), E73.